SB 203580 (part 1 of 6)
Homo sapiens, Comparative Toxicogenomics Database, MeSH C093642

SB 203580 results in decreased expression of mRNA:
- BMP2, IL13RA2, TNFAIP6, TNFRSF11B (PMID 20660070)
- COL18A1, SERPINH1, VEGFA (PMID 13679210)
- MAPK11, MAPK12 (PMID 19757093)
- ACTA2 (PMID 29673704)
- COL1A1 (PMID 27235791)
- F3 (PMID 15371228)
- KRT1 (PMID 21524694)
- MMP9 (PMID 27829220)
- NQO1 (PMID 27454768)
- TYMP (PMID 30796972)

SB 203580 results in decreased expression of protein:
- CCND1, MMP9, VEGFA, XIAP (PMID 30801954)
- CXCL8, IL6 (PMID 26718265)
- KRT1, LORICRIN (PMID 21524694)
- BCL2 (PMID 23994742)
- CCN2 (PMID 20864298)
- CGB3 (PMID 22222932)
- HIF1A (PMID 14695184)
- MGMT (PMID 36176197)
- NFKBIA (PMID 33030807)

SB 203580 results in decreased activity of protein:
- AKT1, GSK3B, LCK, MAPK11, MAPK14 (PMID 10998351)
- FGF2 (PMID 15249425)
- MAPK8 (PMID 18089842)
- MMP9 (PMID 22033475)

SB 203580 results in increased expression of mRNA:
- BIRC5, ERCC1, LRP1 (PMID 21165580)
- CYP1A1 (PMID 21732638)
- HMOX1 (PMID 29796178)
- MIR328 (PMID 25605016)
- NR1H3 (PMID 19883121)
- TNF (PMID 15603917)

SB 203580 results in decreased phosphorylation of protein:
- AKT1 (PMID 27032576)
- CREB1 (PMID 25605016)
- HSPB1 (PMID 20864298)
- MAPKAPK2 (PMID 19376214)

SB 203580 results in increased expression of protein:
- BAX (PMID 23994742)
- CLDN1 (PMID 34506768)
- FOS (PMID 26814129)
- MAPK11 (PMID 19757093)

SB 203580 results in decreased susceptibility to protein:
- IGF2 (PMID 24055520)
- LEP (PMID 19849856)
- TNF (PMID 10779545)

SB 203580 results in decreased secretion of protein:
- VEGFA, VEGFC (PMID 19779139)
- IL6 (PMID 17196171)

SB 203580 results in increased phosphorylation of protein:
- MAPK1, MAPK3 (PMID 27032576)
- STAT3 (PMID 33030807)

SB 203580 results in decreased expression of:
- DIO3 (PMID 26825960)
- MMP2 (PMID 23707804)

SB 203580 results in increased expression of protein modified form:
- CASP3 (PMID 23994742)

SB 203580 results in increased activity of protein:
- CYP1A1 (PMID 21732638)

SB 203580 results in increased susceptibility to protein:
- TNFSF10 (PMID 19497411)

Interactions in context:
- SB 203580 inhibits the reaction [Mercuric Chloride results in increased expression of and affects the localization of ABCC1 protein] (PMID 15585369)
- SB 203580 inhibits the reaction [Anisomycin results in increased expression of ABCC3 mRNA] (PMID 27507784)
- SB 203580 inhibits the reaction [Clotrimazole results in increased expression of ABCC3 mRNA] (PMID 27507784)
- SB 203580 inhibits the reaction [Amiodarone results in increased expression of ACTA2 mRNA] (PMID 31071512)
- SB 203580 inhibits the reaction [Amiodarone results in increased expression of ACTA2 protein] (PMID 31071512)
- SB 203580 inhibits the reaction [TGFB1 protein results in increased expression of ACTA2 protein] (PMID 11591817, 21712382, 28694203)
- SB 203580 inhibits the reaction [ADIPOQ protein results in increased expression of CXCL1 protein] (PMID 28176455)
- SB 203580 inhibits the reaction [ADIPOQ protein results in increased expression of CXCL8 protein] (PMID 28176455)
- SB 203580 inhibits the reaction [sodium arsenite results in increased phosphorylation of and results in increased localization of AGO2 protein] (PMID 18476811)
- SB 203580 affects the localization of and affects the activity of AHR protein (PMID 15659807)
- SB 203580 inhibits the reaction [nitrofen affects the localization of AIFM1 protein] (PMID 17439724)
- SB 203580 inhibits the reaction [arsenite results in increased phosphorylation of and results in increased activity of AKT1 protein] (PMID 11788791)
- SB 203580 inhibits the reaction [Indomethacin results in increased phosphorylation of AKT1 protein] (PMID 17341418)
- SB 203580 inhibits the reaction [N-(2-(4-bromocinnamylamino)ethyl)-5-isoquinolinesulfonamide affects the phosphorylation of AKT1 protein] (PMID 17640974)
- SB 203580 inhibits the reaction [Zinc results in increased phosphorylation of AKT1 protein] (PMID 15980035)
- SB 203580 promotes the reaction [Emodin results in decreased phosphorylation of AKT1 protein] (PMID 27032576)
- SB 203580 inhibits the reaction [[Toluene 2,4-Diisocyanate binds to ALB protein] which results in increased expression of CCL5 protein] (PMID 16908450)
- SB 203580 inhibits the reaction [[Toluene 2,4-Diisocyanate binds to ALB protein] which results in increased expression of CSF2 protein] (PMID 16908450)
- SB 203580 inhibits the reaction [[Toluene 2,4-Diisocyanate binds to ALB protein] which results in increased expression of CXCL8 protein] (PMID 16908450)
- SB 203580 inhibits the reaction [Calcimycin results in increased phosphorylation of and results in increased activity of ALOX5 protein] (PMID 10779545)
- SB 203580 inhibits the reaction [N-Formylmethionine Leucyl-Phenylalanine results in increased phosphorylation of and results in increased activity of ALOX5 protein] (PMID 10779545)
- SB 203580 inhibits the reaction [sodium arsenite results in increased activity of ALOX5 protein] (PMID 10779545)
- SB 203580 inhibits the reaction [sodium arsenite results in increased phosphorylation of and results in increased activity of ALOX5 protein] (PMID 10779545)
- SB 203580 inhibits the reaction [Sorbitol results in increased activity of ALOX5 protein] (PMID 10779545)
- SB 203580 inhibits the reaction [Tetradecanoylphorbol Acetate results in increased phosphorylation of and results in increased activity of ALOX5 protein] (PMID 10779545)
- SB 203580 inhibits the reaction [Thapsigargin results in increased phosphorylation of and results in increased activity of ALOX5 protein] (PMID 10779545)
- SB 203580 inhibits the reaction [TNF protein results in increased phosphorylation of and results in increased activity of ALOX5 protein] (PMID 10779545)
- SB 203580 results in decreased phosphorylation of and results in decreased activity of ALOX5 protein (PMID 10779545)
- [pirinixic acid co-treated with SB 203580] inhibits the reaction [TNF protein results in decreased expression of APOA1 mRNA] (PMID 19883121)
- SB 203580 inhibits the reaction [APP protein results in increased expression of and results in increased cleavage of CASP1 protein] (PMID 28004443)
- SB 203580 inhibits the reaction [APP protein results in increased expression of and results in increased cleavage of IL1B protein] (PMID 28004443)
- SB 203580 inhibits the reaction [APP protein results in increased expression of NLRP3 protein] (PMID 28004443)
- SB 203580 inhibits the reaction [Copper results in increased expression of APP mRNA] (PMID 18583042)
- SB 203580 inhibits the reaction [cobaltous chloride results in increased expression of AQP1 protein] (PMID 22415096)
- SB 203580 inhibits the reaction [lipopolysaccharide, E coli O55-B5 results in decreased expression of AQP1 protein] (PMID 21647617)
- SB 203580 inhibits the reaction [Peptidoglycan results in decreased expression of AQP1 protein] (PMID 21647617)
- [SB 203580 co-treated with 2-(2-amino-3-methoxyphenyl)-4H-1-benzopyran-4-one] inhibits the reaction [Anisomycin results in increased phosphorylation of ATF1 protein] (PMID 12660819)
- SB 203580 inhibits the reaction [Anisomycin results in increased phosphorylation of ATF1 protein] (PMID 12660819)
- SB 203580 inhibits the reaction [2-(1'H-indole-3'-carbonyl)thiazole-4-carboxylic acid methyl ester results in increased phosphorylation of ATF2 protein] (PMID 24469321)
- SB 203580 inhibits the reaction [IL18 protein results in increased phosphorylation of ATF2 protein] (PMID 18215737)
- SB 203580 inhibits the reaction [sodium arsenite results in increased expression of ATF2 mRNA] (PMID 23591579)
- SB 203580 inhibits the reaction [sodium arsenite results in increased expression of ATF2 protein] (PMID 23591579)
- SB 203580 inhibits the reaction [sodium arsenite results in increased expression of ATF2 protein modified form] (PMID 23591579)
- SB 203580 inhibits the reaction [Tetrachlorodibenzodioxin results in increased phosphorylation of ATF2 protein] (PMID 24469321)
- SB 203580 inhibits the reaction [TGFB1 protein results in increased phosphorylation of ATF2 protein] (PMID 21303922)
- SB 203580 inhibits the reaction [Tobacco Smoke Pollution analog results in increased phosphorylation of ATF2 protein] (PMID 26763395)
- SB 203580 inhibits the reaction [Clotrimazole results in increased expression of ATF3 mRNA] (PMID 27507784)
- SB 203580 inhibits the reaction [deoxynivalenol results in decreased degradation of ATF3 mRNA] (PMID 19101521)
- SB 203580 inhibits the reaction [deoxynivalenol results in decreased degradation of ATF3 protein] (PMID 19101521)
- SB 203580 inhibits the reaction [[sodium arsenite results in increased abundance of Arsenic] which results in increased expression of ATF3 protein] (PMID 33921748)
- SB 203580 inhibits the reaction [honokiol results in increased expression of ATF4 protein] (PMID 33550458)
- SB 203580 inhibits the reaction [Calcitriol results in increased activity of ATG5 mRNA] (PMID 19748465)
- SB 203580 inhibits the reaction [Copper results in increased expression of BACE1 mRNA] (PMID 18583042)
- SB 203580 inhibits the reaction [Sulindac affects the localization of BAK1 protein] (PMID 17136320)
- saikosaponin D promotes the reaction [SB 203580 results in increased expression of BAX protein] (PMID 23994742)
- SB 203580 affects the reaction [Emodin affects the expression of BAX protein] (PMID 27032576)
- SB 203580 inhibits the reaction [3-oxo-29-noroleana-1,9(11),12-trien-2,20-dicarbonitrile results in increased expression of BAX protein] (PMID 24036456)
- SB 203580 inhibits the reaction [4-vinyl-2,6-dimethoxyphenol results in increased expression of BAX protein] (PMID 30653946)
- SB 203580 inhibits the reaction [[Arsenic Trioxide co-treated with phytosphingosine] results in increased localization of BAX protein] (PMID 17237268)
- SB 203580 inhibits the reaction [Fenbendazole analog results in increased expression of BAX protein] (PMID 35569513)
- SB 203580 inhibits the reaction [Fenbendazole results in increased expression of BAX protein] (PMID 35569513)
- SB 203580 inhibits the reaction [[Iron-Dextran Complex results in increased abundance of Iron] which results in increased expression of BAX protein] (PMID 33285147)
- SB 203580 inhibits the reaction [Lapatinib inhibits the reaction [sodium arsenite results in decreased expression of BAX protein]] (PMID 32890875)
- SB 203580 inhibits the reaction [nickel sulfate results in increased expression of BAX protein] (PMID 35499276)
- SB 203580 inhibits the reaction [Pt(O,O'-acac)(gamma-acac)(DMS) affects the localization of BAX protein] (PMID 21420390)
- SB 203580 inhibits the reaction [Stilbenes analog affects the localization of BAX protein] (PMID 18449500)
- SB 203580 inhibits the reaction [Sulindac affects the localization of BAX protein] (PMID 17136320)
- SB 203580 promotes the reaction [Resveratrol results in increased activity of BAX protein] (PMID 22644961)
- saikosaponin D promotes the reaction [SB 203580 results in decreased expression of BCL2 protein] (PMID 23994742)
- SB 203580 affects the reaction [Emodin affects the expression of BCL2 protein] (PMID 27032576)
- SB 203580 inhibits the reaction [1,4-naphthoquinone analog results in decreased expression of BCL2 protein] (PMID 30871965)
- SB 203580 inhibits the reaction [3-oxo-29-noroleana-1,9(11),12-trien-2,20-dicarbonitrile results in decreased expression of BCL2 protein] (PMID 24036456)
- SB 203580 inhibits the reaction [4-vinyl-2,6-dimethoxyphenol results in decreased expression of BCL2 protein] (PMID 30653946)
- SB 203580 inhibits the reaction [Arsenic Trioxide affects the localization of BCL2 protein] (PMID 34303041)
- SB 203580 inhibits the reaction [Arsenic Trioxide results in increased expression of BCL2 mRNA] (PMID 34303041)
- SB 203580 inhibits the reaction [Arsenic Trioxide results in increased expression of BCL2 protein] (PMID 34303041)
- SB 203580 inhibits the reaction [Lapatinib inhibits the reaction [sodium arsenite results in increased expression of BCL2 protein]] (PMID 32890875)
- SB 203580 inhibits the reaction [nickel sulfate results in decreased expression of BCL2 protein] (PMID 35499276)
- SB 203580 inhibits the reaction [Oxidopamine results in decreased expression of BCL2 protein] (PMID 25446857)
- SB 203580 inhibits the reaction [Pt(O,O'-acac)(gamma-acac)(DMS) results in decreased expression of BCL2 protein] (PMID 21420390)
- SB 203580 promotes the reaction [Arsenic Trioxide results in decreased expression of BCL2 protein] (PMID 16818652)
- SB 203580 inhibits the reaction [Calcitriol results in increased activity of BECN1 mRNA] (PMID 19748465)
- SB 203580 promotes the reaction [Emodin results in increased degradation of BID protein] (PMID 27032576)
- SB 203580 affects the reaction [[gambogic acid co-treated with Doxorubicin] affects the expression of BIRC5 protein] (PMID 25824409)
- SB 203580 inhibits the reaction [Arsenic Trioxide results in decreased expression of BIRC5 protein] (PMID 16328441, 21594580)
- SB 203580 inhibits the reaction [baicalein results in decreased expression of BIRC5 protein] (PMID 18025287)
- SB 203580 inhibits the reaction [tanshinone results in decreased expression of BIRC5 mRNA] (PMID 21165580)
- SB 203580 promotes the reaction [tricetin results in decreased expression of BMP6 protein] (PMID 38654487)
- SB 203580 inhibits the reaction [Tetradecanoylphorbol Acetate results in increased expression of BSG mRNA] (PMID 18647594)
- SB 203580 inhibits the reaction [Tetradecanoylphorbol Acetate results in increased expression of BSG protein] (PMID 18647594)
- SB 203580 promotes the reaction [Calcitriol promotes the reaction [Resveratrol results in increased expression of CAMP mRNA]] (PMID 24039193)
- SB 203580 promotes the reaction [Resveratrol promotes the reaction [Calcitriol results in increased expression of CAMP mRNA]] (PMID 24039193)
- saikosaponin D promotes the reaction [SB 203580 results in increased cleavage of and results in increased activity of CASP3 protein] (PMID 23994742)
- SB 203580 inhibits the reaction [1,4-naphthoquinone analog results in increased cleavage of CASP3 protein] (PMID 30871965)
- SB 203580 inhibits the reaction [(1R,3S,3aR,8bS)-3a-(4-Bromophenyl)-6,8-dimethoxy-3-phenyl-2,3,3a,8b-tetrahydro-1H-cyclopenta(b)benzofuran-1,8b-diol results in increased cleavage of CASP3 protein] (PMID 24607276)
- SB 203580 inhibits the reaction [(3,5-bis((4-fluorophenyl)methylidene)-1-((1-hydroxy-2,2,5,5-tetramethyl-2,5-dihydro-1H-pyrrol-3-yl)methyl)piperidin-4-one) results in increased cleavage of CASP3 protein] (PMID 37782689)
- SB 203580 inhibits the reaction [3-oxo-29-noroleana-1,9(11),12-trien-2,20-dicarbonitrile results in increased cleavage of CASP3 protein] (PMID 24036456)
- SB 203580 inhibits the reaction [Acetaldehyde results in increased activity of CASP3 protein] (PMID 14722101)
- SB 203580 inhibits the reaction [[Arsenic Trioxide co-treated with phytosphingosine] results in increased activity of CASP3 protein] (PMID 17237268)
- SB 203580 inhibits the reaction [Arsenic Trioxide results in increased cleavage of CASP3 protein] (PMID 34303041)
- SB 203580 inhibits the reaction [Biological Products results in increased expression of CASP3 mRNA] (PMID 22654482)
- SB 203580 inhibits the reaction [cantharidic acid results in increased cleavage of CASP3 protein] (PMID 29159945, 31916385)
- SB 203580 inhibits the reaction [Chlorpyrifos results in increased expression of CASP3 protein modified form] (PMID 23416140)
- SB 203580 inhibits the reaction [DDT results in increased activity of CASP3 protein] (PMID 15603917)
- SB 203580 inhibits the reaction [Emodin results in increased cleavage of CASP3 protein] (PMID 27032576)
- SB 203580 inhibits the reaction [[ESR1 protein results in increased susceptibility to Quercetin] which results in increased cleavage of CASP3 protein] (PMID 19194971)
- SB 203580 inhibits the reaction [[ESR2 protein results in increased susceptibility to Estradiol] which results in increased cleavage of CASP3 protein] (PMID 21732360)
- SB 203580 inhibits the reaction [[ESR2 protein results in increased susceptibility to Quercetin] which results in increased cleavage of CASP3 protein] (PMID 21732360)
- SB 203580 inhibits the reaction [ferruginol results in increased activity of CASP3 protein] (PMID 30086653)
- SB 203580 inhibits the reaction [Indomethacin results in increased activity of CASP3 protein] (PMID 17341418)
- SB 203580 inhibits the reaction [[Iron-Dextran Complex results in increased abundance of Iron] which results in increased expression of and results in increased cleavage of CASP3 protein] (PMID 33285147)
- SB 203580 inhibits the reaction [Lapatinib inhibits the reaction [sodium arsenite results in increased expression of CASP3 protein]] (PMID 32890875)
- SB 203580 inhibits the reaction [licochalcone A results in increased cleavage of CASP3 protein] (PMID 30983163)
- SB 203580 inhibits the reaction [malvidin results in increased activity of CASP3 protein] (PMID 15964118)
- SB 203580 inhibits the reaction [Oxidopamine results in increased cleavage of CASP3 protein] (PMID 25446857)
- SB 203580 inhibits the reaction [Paraquat results in increased activity of CASP3 protein] (PMID 31381934, 33592258)
- SB 203580 inhibits the reaction [Pyrogallol results in increased activity of CASP3 protein] (PMID 20191265)
- SB 203580 inhibits the reaction [Thimerosal results in increased activity of CASP3 protein] (PMID 17698513)
- SB 203580 promotes the reaction [Cadmium results in increased activity of and results in increased cleavage of CASP3 protein] (PMID 24824807)
- SB 203580 promotes the reaction [Resveratrol results in increased activity of CASP3 protein] (PMID 22644961)
- SB 203580 results in increased cleavage of and results in increased activity of CASP3 protein (PMID 23994742)
- SB 203580 inhibits the reaction [Indomethacin results in increased activity of CASP6 protein] (PMID 17341418)
- SB 203580 inhibits the reaction [DDT results in increased activity of CASP7 protein] (PMID 15603917)
- [Resveratrol co-treated with SB 203580] results in increased activity of CASP8 protein (PMID 22644961)
- SB 203580 inhibits the reaction [(3,5-bis((4-fluorophenyl)methylidene)-1-((1-hydroxy-2,2,5,5-tetramethyl-2,5-dihydro-1H-pyrrol-3-yl)methyl)piperidin-4-one) results in increased cleavage of CASP8 protein] (PMID 37782689)
- SB 203580 inhibits the reaction [cantharidic acid results in increased cleavage of CASP8 protein] (PMID 29159945, 31916385)
- SB 203580 inhibits the reaction [licochalcone A results in increased cleavage of CASP8 protein] (PMID 30983163)
- SB 203580 promotes the reaction [Emodin results in increased activity of CASP8 protein] (PMID 27032576)
- [Resveratrol co-treated with SB 203580] results in increased activity of CASP9 protein (PMID 22644961)
- SB 203580 inhibits the reaction [(3,5-bis((4-fluorophenyl)methylidene)-1-((1-hydroxy-2,2,5,5-tetramethyl-2,5-dihydro-1H-pyrrol-3-yl)methyl)piperidin-4-one) results in increased cleavage of CASP9 protein] (PMID 37782689)
- SB 203580 inhibits the reaction [[Arsenic Trioxide co-treated with phytosphingosine] results in increased activity of CASP9 protein] (PMID 17237268)
- SB 203580 inhibits the reaction [cantharidic acid results in increased cleavage of CASP9 protein] (PMID 29159945, 31916385)
- SB 203580 inhibits the reaction [Indomethacin results in increased activity of CASP9 protein] (PMID 17341418)
- SB 203580 inhibits the reaction [licochalcone A results in increased cleavage of CASP9 protein] (PMID 30983163)
- SB 203580 inhibits the reaction [Pt(O,O'-acac)(gamma-acac)(DMS) results in increased activity of CASP9 protein] (PMID 21420390)
- SB 203580 promotes the reaction [Pyrogallol results in decreased expression of CAT protein] (PMID 20191265)
- SB 203580 inhibits the reaction [Hydrogen Peroxide promotes the reaction [SP1 protein results in increased expression of CAV1 protein]] (PMID 17108117)
- SB 203580 inhibits the reaction [Hydrogen Peroxide results in increased phosphorylation of CAV1 protein] (PMID 25512378)
- SB 203580 inhibits the reaction [[TNF protein co-treated with IFNG protein] results in increased expression of and results in increased secretion of CCL17 protein] (PMID 22943853)
- SB 203580 inhibits the reaction [[TNF protein co-treated with IFNG protein] results in increased expression of CCL17 mRNA] (PMID 22943853)
- SB 203580 inhibits the reaction [Arsenic Trioxide results in increased secretion of CCL18 protein] (PMID 18424721)
- SB 203580 inhibits the reaction [Allopurinol results in increased expression of CCL2 mRNA] (PMID 26641773)
- SB 203580 inhibits the reaction [[Cadmium Chloride results in increased abundance of Cadmium] which results in increased secretion of CCL2 protein] (PMID 33075233)
- SB 203580 inhibits the reaction [chlorobenzene results in increased expression of CCL2 protein] (PMID 18645721)
- SB 203580 inhibits the reaction [Diclofenac analog results in increased expression of CCL2 mRNA] (PMID 24104198)
- SB 203580 inhibits the reaction [Folic Acid deficiency results in increased expression of and results in increased secretion of CCL2 protein] (PMID 19152916)
- SB 203580 inhibits the reaction [Folic Acid deficiency results in increased expression of CCL2 mRNA] (PMID 19152916)
- SB 203580 inhibits the reaction [Glucose results in increased expression of CCL2 mRNA] (PMID 16143069, 17655880, 19132243)
- SB 203580 inhibits the reaction [Glucose results in increased expression of CCL2 protein] (PMID 19132243)
- SB 203580 inhibits the reaction [Hydrogen Peroxide results in increased expression of CCL2 mRNA] (PMID 16143069)
- SB 203580 inhibits the reaction [IL17A protein results in increased expression of CCL2 protein] (PMID 12016129)
- SB 203580 inhibits the reaction [Lipopolysaccharides results in increased expression of CCL2 mRNA] (PMID 26862037)
- SB 203580 inhibits the reaction [Lipopolysaccharides results in increased expression of CCL2 protein] (PMID 26862037)
- SB 203580 inhibits the reaction [melamine results in increased expression of CCL2 mRNA] (PMID 22915474)
- SB 203580 inhibits the reaction [Particulate Matter analog results in decreased secretion of CCL2 protein] (PMID 10919993)
- SB 203580 inhibits the reaction [TNF results in increased expression of CCL2 protein] (PMID 19020780)
- SB 203580 inhibits the reaction [Vehicle Emissions analog results in decreased secretion of CCL2 protein] (PMID 10919993)
- SB 203580 promotes the reaction [2-(2-amino-3-methoxyphenyl)-4H-1-benzopyran-4-one inhibits the reaction [Dermatophagoides pteronyssinus antigen p 1 results in increased secretion of CCL2 protein]] (PMID 10919993)
- SB 203580 promotes the reaction [2-(2-amino-3-methoxyphenyl)-4H-1-benzopyran-4-one inhibits the reaction [Particulate Matter analog results in decreased secretion of CCL2 protein]] (PMID 10919993)
- SB 203580 promotes the reaction [2-(2-amino-3-methoxyphenyl)-4H-1-benzopyran-4-one inhibits the reaction [Vehicle Emissions analog results in decreased secretion of CCL2 protein]] (PMID 10919993)
- SB 203580 inhibits the reaction [CCL26 protein binds to and results in increased activity of CCR3 protein] (PMID 37788752)
- SB 203580 inhibits the reaction [Methotrexate results in decreased expression of CCL3 protein] (PMID 19100307)
- SB 203580 affects the reaction [Methotrexate results in decreased expression of CCL4 protein] (PMID 19100307)
- SB 203580 inhibits the reaction [Buthionine Sulfoximine promotes the reaction [TNF protein results in increased expression of CCL5 protein]] (PMID 11167962)
- SB 203580 inhibits the reaction [Dermatophagoides pteronyssinus antigen p 1 results in increased secretion of CCL5 protein] (PMID 10919993)
- SB 203580 inhibits the reaction [Particulate Matter analog results in increased secretion of CCL5 protein] (PMID 10919993)
- SB 203580 inhibits the reaction [TNF protein results in increased expression of CCL5 protein] (PMID 11167962)
- SB 203580 inhibits the reaction [Vehicle Emissions analog results in increased secretion of CCL5 protein] (PMID 10919993)
- SB 203580 promotes the reaction [2-(2-amino-3-methoxyphenyl)-4H-1-benzopyran-4-one inhibits the reaction [Particulate Matter analog results in decreased secretion of CCL5 protein]] (PMID 10919993)
- SB 203580 promotes the reaction [2-(2-amino-3-methoxyphenyl)-4H-1-benzopyran-4-one inhibits the reaction [Vehicle Emissions analog results in decreased secretion of CCL5 protein]] (PMID 10919993)
- SB 203580 promotes the reaction [Methotrexate results in increased expression of CCL5 protein] (PMID 19100307)
- SB 203580 analog inhibits the reaction [TGFB1 protein results in increased expression of CCN2 protein] (PMID 26054450)
- SB 203580 inhibits the reaction [Glucose results in increased expression of CCN2 protein] (PMID 19369054)
- SB 203580 inhibits the reaction [ochratoxin A inhibits the reaction [CDK1 protein binds to CCNB1 protein]] (PMID 22230261)
- SB 203580 inhibits the reaction [ochratoxin A results in decreased expression of CCNB1 protein] (PMID 22230261)
- SB 203580 inhibits the reaction [Furazolidone results in increased expression of CCND1 mRNA] (PMID 23112108)
